A compound

Properties
- Formula: C18H20N2
- Exact mass: 264.1626
- Mol weight: 264.36

The compound described above: (-)-Apparicine
KEGG compound C09036

Cross-references
- CAS: 2122-36-3
- PubChem: 11228
- KNApSAcK: C00001689
- NIKKAJI: J31.898A
